syncytin-2
KEGG ortholog K24396
Symbol: ERVFRD-1

[Genes in model organisms]
Homo sapiens (human): ERVFRD-1
Rattus norvegicus (rat): Ervfrd-1, Synb
